# AKAP7
Organism: Homo sapiens
Identifier: Q9P0M2
Protein name: A-kinase anchor protein 7 isoform gamma

Regulation collected from pathway and interaction resources:
1. FOXP3 (Forkhead box protein P3) regulates transcription of AKAP7 [HTRIdb; PMID 20554955]
2. Binding partners, no direction known: CEP76 [HuRI, IntAct; PMID 25416956, 32296183]; PRKAR1A [HINT, HPRD, HuRI; PMID 12804576]; PRKAR1B [HINT, HuRI; PMID 33961781]; PRKAR2A [HINT, HPRD, HuRI; PMID 27102985, 33961781, 12672969]; PRKAR2B [HINT, HuRI, IntAct; PMID 33961781, 32296183]; ROPN1 [HuRI, IntAct; PMID 25416956, 32296183]; SPA17 [HINT, HuRI, IntAct; PMID 33961781, 25416956, 32296183]

Intercellular roles and location: intracellular, plasma membrane